4-(5-benzo(1,3)dioxol-5-yl-4-pyridin-2-yl-1H-imidazol-2-yl)benzamide (part 32 of 119)
Homo sapiens, Comparative Toxicogenomics Database, MeSH C459179

- [NOG protein co-treated with entinostat co-treated with dorsomorphin co-treated with 4-(5-benzo(1,3)dioxol-5-yl-4-pyridin-2-yl-1H-imidazol-2-yl)benzamide] results in increased expression of ENTPD1 mRNA (PMID 27188386)
- [NOG protein co-treated with Valproic Acid co-treated with dorsomorphin co-treated with 4-(5-benzo(1,3)dioxol-5-yl-4-pyridin-2-yl-1H-imidazol-2-yl)benzamide] results in decreased expression of ENTPD3-AS1 mRNA (PMID 27188386)
- [NOG protein co-treated with trichostatin A co-treated with dorsomorphin co-treated with 4-(5-benzo(1,3)dioxol-5-yl-4-pyridin-2-yl-1H-imidazol-2-yl)benzamide] results in decreased expression of ENTPD4 mRNA (PMID 27188386)
- [NOG protein co-treated with Valproic Acid co-treated with dorsomorphin co-treated with 4-(5-benzo(1,3)dioxol-5-yl-4-pyridin-2-yl-1H-imidazol-2-yl)benzamide] results in decreased expression of ENTPD4 mRNA (PMID 27188386)
- [NOG protein co-treated with Phenylmercuric Acetate co-treated with dorsomorphin co-treated with 4-(5-benzo(1,3)dioxol-5-yl-4-pyridin-2-yl-1H-imidazol-2-yl)benzamide] results in increased expression of ENTREP1 mRNA (PMID 27188386)
- [NOG protein co-treated with trichostatin A co-treated with dorsomorphin co-treated with 4-(5-benzo(1,3)dioxol-5-yl-4-pyridin-2-yl-1H-imidazol-2-yl)benzamide] results in decreased expression of ENY2 mRNA (PMID 27188386)
- [NOG protein co-treated with entinostat co-treated with dorsomorphin co-treated with 4-(5-benzo(1,3)dioxol-5-yl-4-pyridin-2-yl-1H-imidazol-2-yl)benzamide] results in increased expression of EOGT mRNA (PMID 27188386)
- [NOG protein co-treated with mercuric bromide co-treated with dorsomorphin co-treated with 4-(5-benzo(1,3)dioxol-5-yl-4-pyridin-2-yl-1H-imidazol-2-yl)benzamide] results in increased expression of EOGT mRNA (PMID 27188386)
- [NOG protein co-treated with Panobinostat co-treated with dorsomorphin co-treated with 4-(5-benzo(1,3)dioxol-5-yl-4-pyridin-2-yl-1H-imidazol-2-yl)benzamide] results in increased expression of EOGT mRNA (PMID 27188386)
- [NOG protein co-treated with Phenylmercuric Acetate co-treated with dorsomorphin co-treated with 4-(5-benzo(1,3)dioxol-5-yl-4-pyridin-2-yl-1H-imidazol-2-yl)benzamide] results in increased expression of EOGT mRNA (PMID 27188386)
- [NOG protein co-treated with trichostatin A co-treated with dorsomorphin co-treated with 4-(5-benzo(1,3)dioxol-5-yl-4-pyridin-2-yl-1H-imidazol-2-yl)benzamide] results in increased expression of EOGT mRNA (PMID 27188386)
- [NOG protein co-treated with Valproic Acid co-treated with dorsomorphin co-treated with 4-(5-benzo(1,3)dioxol-5-yl-4-pyridin-2-yl-1H-imidazol-2-yl)benzamide] results in increased expression of EOGT mRNA (PMID 27188386)
- [NOG protein co-treated with Vorinostat co-treated with dorsomorphin co-treated with 4-(5-benzo(1,3)dioxol-5-yl-4-pyridin-2-yl-1H-imidazol-2-yl)benzamide] results in increased expression of EOGT mRNA (PMID 27188386)
- [NOG protein co-treated with Valproic Acid co-treated with dorsomorphin co-treated with 4-(5-benzo(1,3)dioxol-5-yl-4-pyridin-2-yl-1H-imidazol-2-yl)benzamide] results in increased expression of EOLA1 mRNA (PMID 27188386)
- [NOG protein co-treated with belinostat co-treated with dorsomorphin co-treated with 4-(5-benzo(1,3)dioxol-5-yl-4-pyridin-2-yl-1H-imidazol-2-yl)benzamide] results in decreased expression of EOLA2-DT mRNA (PMID 27188386)
- [NOG protein co-treated with entinostat co-treated with dorsomorphin co-treated with 4-(5-benzo(1,3)dioxol-5-yl-4-pyridin-2-yl-1H-imidazol-2-yl)benzamide] results in decreased expression of EOLA2-DT mRNA (PMID 27188386)
- [NOG protein co-treated with Valproic Acid co-treated with dorsomorphin co-treated with 4-(5-benzo(1,3)dioxol-5-yl-4-pyridin-2-yl-1H-imidazol-2-yl)benzamide] results in decreased expression of EOLA2-DT mRNA (PMID 27188386)
- [NOG protein co-treated with Phenylmercuric Acetate co-treated with dorsomorphin co-treated with 4-(5-benzo(1,3)dioxol-5-yl-4-pyridin-2-yl-1H-imidazol-2-yl)benzamide] results in increased expression of EOMES mRNA (PMID 27188386)
- [NOG protein co-treated with mercuric bromide co-treated with dorsomorphin co-treated with 4-(5-benzo(1,3)dioxol-5-yl-4-pyridin-2-yl-1H-imidazol-2-yl)benzamide] results in increased expression of EPAS1 mRNA (PMID 27188386)
- [NOG protein co-treated with Panobinostat co-treated with dorsomorphin co-treated with 4-(5-benzo(1,3)dioxol-5-yl-4-pyridin-2-yl-1H-imidazol-2-yl)benzamide] results in increased expression of EPAS1 mRNA (PMID 27188386)
- [NOG protein co-treated with Phenylmercuric Acetate co-treated with dorsomorphin co-treated with 4-(5-benzo(1,3)dioxol-5-yl-4-pyridin-2-yl-1H-imidazol-2-yl)benzamide] results in increased expression of EPAS1 mRNA (PMID 27188386)
- [NOG protein co-treated with trichostatin A co-treated with dorsomorphin co-treated with 4-(5-benzo(1,3)dioxol-5-yl-4-pyridin-2-yl-1H-imidazol-2-yl)benzamide] results in increased expression of EPAS1 mRNA (PMID 27188386)
- [NOG protein co-treated with Valproic Acid co-treated with dorsomorphin co-treated with 4-(5-benzo(1,3)dioxol-5-yl-4-pyridin-2-yl-1H-imidazol-2-yl)benzamide] results in increased expression of EPAS1 mRNA (PMID 27188386)
- [LDN 193189 co-treated with 4-(5-benzo(1,3)dioxol-5-yl-4-pyridin-2-yl-1H-imidazol-2-yl)benzamide co-treated with FGF2 protein] results in increased expression of EPB41 protein (PMID 37664457)
- [NOG protein co-treated with Phenylmercuric Acetate co-treated with dorsomorphin co-treated with 4-(5-benzo(1,3)dioxol-5-yl-4-pyridin-2-yl-1H-imidazol-2-yl)benzamide] results in decreased expression of EPB41L1 mRNA (PMID 27188386)
- [LDN 193189 co-treated with 4-(5-benzo(1,3)dioxol-5-yl-4-pyridin-2-yl-1H-imidazol-2-yl)benzamide co-treated with FGF2 protein] results in decreased expression of EPB41L2 protein (PMID 37664457)
- [NOG protein co-treated with trichostatin A co-treated with dorsomorphin co-treated with 4-(5-benzo(1,3)dioxol-5-yl-4-pyridin-2-yl-1H-imidazol-2-yl)benzamide] results in increased expression of EPB41L2 mRNA (PMID 27188386)
- [NOG protein co-treated with belinostat co-treated with dorsomorphin co-treated with 4-(5-benzo(1,3)dioxol-5-yl-4-pyridin-2-yl-1H-imidazol-2-yl)benzamide] results in increased expression of EPB41L3 mRNA (PMID 27188386)
- [NOG protein co-treated with entinostat co-treated with dorsomorphin co-treated with 4-(5-benzo(1,3)dioxol-5-yl-4-pyridin-2-yl-1H-imidazol-2-yl)benzamide] results in increased expression of EPB41L3 mRNA (PMID 27188386)
- [NOG protein co-treated with mercuric bromide co-treated with dorsomorphin co-treated with 4-(5-benzo(1,3)dioxol-5-yl-4-pyridin-2-yl-1H-imidazol-2-yl)benzamide] results in increased expression of EPB41L3 mRNA (PMID 27188386)
- [NOG protein co-treated with Panobinostat co-treated with dorsomorphin co-treated with 4-(5-benzo(1,3)dioxol-5-yl-4-pyridin-2-yl-1H-imidazol-2-yl)benzamide] results in increased expression of EPB41L3 mRNA (PMID 27188386)
- [NOG protein co-treated with Phenylmercuric Acetate co-treated with dorsomorphin co-treated with 4-(5-benzo(1,3)dioxol-5-yl-4-pyridin-2-yl-1H-imidazol-2-yl)benzamide] results in increased expression of EPB41L3 mRNA (PMID 27188386)
- [NOG protein co-treated with trichostatin A co-treated with dorsomorphin co-treated with 4-(5-benzo(1,3)dioxol-5-yl-4-pyridin-2-yl-1H-imidazol-2-yl)benzamide] results in increased expression of EPB41L3 mRNA (PMID 27188386)
- [NOG protein co-treated with Valproic Acid co-treated with dorsomorphin co-treated with 4-(5-benzo(1,3)dioxol-5-yl-4-pyridin-2-yl-1H-imidazol-2-yl)benzamide] results in increased expression of EPB41L3 mRNA (PMID 27188386)
- [NOG protein co-treated with entinostat co-treated with dorsomorphin co-treated with 4-(5-benzo(1,3)dioxol-5-yl-4-pyridin-2-yl-1H-imidazol-2-yl)benzamide] results in increased expression of EPB41L4B mRNA (PMID 27188386)
- [NOG protein co-treated with Valproic Acid co-treated with dorsomorphin co-treated with 4-(5-benzo(1,3)dioxol-5-yl-4-pyridin-2-yl-1H-imidazol-2-yl)benzamide] results in increased expression of EPB41L4B mRNA (PMID 27188386)
- [NOG protein co-treated with entinostat co-treated with dorsomorphin co-treated with 4-(5-benzo(1,3)dioxol-5-yl-4-pyridin-2-yl-1H-imidazol-2-yl)benzamide] results in increased expression of EPB41L5 mRNA (PMID 27188386)
- [NOG protein co-treated with mercuric bromide co-treated with dorsomorphin co-treated with 4-(5-benzo(1,3)dioxol-5-yl-4-pyridin-2-yl-1H-imidazol-2-yl)benzamide] results in increased expression of EPB41L5 mRNA (PMID 27188386)
- [NOG protein co-treated with Panobinostat co-treated with dorsomorphin co-treated with 4-(5-benzo(1,3)dioxol-5-yl-4-pyridin-2-yl-1H-imidazol-2-yl)benzamide] results in increased expression of EPB41L5 mRNA (PMID 27188386)
- [NOG protein co-treated with Phenylmercuric Acetate co-treated with dorsomorphin co-treated with 4-(5-benzo(1,3)dioxol-5-yl-4-pyridin-2-yl-1H-imidazol-2-yl)benzamide] results in decreased expression of EPB41L5 mRNA (PMID 27188386)
- [NOG protein co-treated with Phenylmercuric Acetate co-treated with dorsomorphin co-treated with 4-(5-benzo(1,3)dioxol-5-yl-4-pyridin-2-yl-1H-imidazol-2-yl)benzamide] results in increased expression of EPB41L5 mRNA (PMID 27188386)
- [NOG protein co-treated with trichostatin A co-treated with dorsomorphin co-treated with 4-(5-benzo(1,3)dioxol-5-yl-4-pyridin-2-yl-1H-imidazol-2-yl)benzamide] results in decreased expression of EPB41L5 mRNA (PMID 27188386)
- [NOG protein co-treated with trichostatin A co-treated with dorsomorphin co-treated with 4-(5-benzo(1,3)dioxol-5-yl-4-pyridin-2-yl-1H-imidazol-2-yl)benzamide] results in increased expression of EPB41L5 mRNA (PMID 27188386)
- [NOG protein co-treated with Valproic Acid co-treated with dorsomorphin co-treated with 4-(5-benzo(1,3)dioxol-5-yl-4-pyridin-2-yl-1H-imidazol-2-yl)benzamide] results in decreased expression of EPB41L5 mRNA (PMID 27188386)
- [NOG protein co-treated with Valproic Acid co-treated with dorsomorphin co-treated with 4-(5-benzo(1,3)dioxol-5-yl-4-pyridin-2-yl-1H-imidazol-2-yl)benzamide] results in increased expression of EPB41L5 mRNA (PMID 27188386)
- [NOG protein co-treated with Vorinostat co-treated with dorsomorphin co-treated with 4-(5-benzo(1,3)dioxol-5-yl-4-pyridin-2-yl-1H-imidazol-2-yl)benzamide] results in increased expression of EPB41L5 mRNA (PMID 27188386)
- [NOG protein co-treated with trichostatin A co-treated with dorsomorphin co-treated with 4-(5-benzo(1,3)dioxol-5-yl-4-pyridin-2-yl-1H-imidazol-2-yl)benzamide] results in decreased expression of EPC2 mRNA (PMID 27188386)
- [LDN 193189 co-treated with 4-(5-benzo(1,3)dioxol-5-yl-4-pyridin-2-yl-1H-imidazol-2-yl)benzamide co-treated with FGF2 protein] results in decreased expression of EPCAM protein (PMID 37664457)
- [NOG protein co-treated with entinostat co-treated with dorsomorphin co-treated with 4-(5-benzo(1,3)dioxol-5-yl-4-pyridin-2-yl-1H-imidazol-2-yl)benzamide] results in increased expression of EPCAM mRNA (PMID 27188386)
- [NOG protein co-treated with mercuric bromide co-treated with dorsomorphin co-treated with 4-(5-benzo(1,3)dioxol-5-yl-4-pyridin-2-yl-1H-imidazol-2-yl)benzamide] results in increased expression of EPCAM mRNA (PMID 27188386)
- [NOG protein co-treated with methylmercuric chloride co-treated with dorsomorphin co-treated with 4-(5-benzo(1,3)dioxol-5-yl-4-pyridin-2-yl-1H-imidazol-2-yl)benzamide] results in increased expression of EPCAM mRNA (PMID 27188386)
- [NOG protein co-treated with Panobinostat co-treated with dorsomorphin co-treated with 4-(5-benzo(1,3)dioxol-5-yl-4-pyridin-2-yl-1H-imidazol-2-yl)benzamide] results in increased expression of EPCAM mRNA (PMID 27188386)
- [NOG protein co-treated with p-Chloromercuribenzoic Acid co-treated with dorsomorphin co-treated with 4-(5-benzo(1,3)dioxol-5-yl-4-pyridin-2-yl-1H-imidazol-2-yl)benzamide] results in increased expression of EPCAM mRNA (PMID 27188386)
- [NOG protein co-treated with Phenylmercuric Acetate co-treated with dorsomorphin co-treated with 4-(5-benzo(1,3)dioxol-5-yl-4-pyridin-2-yl-1H-imidazol-2-yl)benzamide] results in increased expression of EPCAM mRNA (PMID 27188386)
- [NOG protein co-treated with trichostatin A co-treated with dorsomorphin co-treated with 4-(5-benzo(1,3)dioxol-5-yl-4-pyridin-2-yl-1H-imidazol-2-yl)benzamide] results in increased expression of EPCAM mRNA (PMID 27188386)
- [NOG protein co-treated with Valproic Acid co-treated with dorsomorphin co-treated with 4-(5-benzo(1,3)dioxol-5-yl-4-pyridin-2-yl-1H-imidazol-2-yl)benzamide] results in increased expression of EPCAM mRNA (PMID 27188386)
- [NOG protein co-treated with Vorinostat co-treated with dorsomorphin co-treated with 4-(5-benzo(1,3)dioxol-5-yl-4-pyridin-2-yl-1H-imidazol-2-yl)benzamide] results in increased expression of EPCAM mRNA (PMID 27188386)
- [NOG protein co-treated with mercuric bromide co-treated with dorsomorphin co-treated with 4-(5-benzo(1,3)dioxol-5-yl-4-pyridin-2-yl-1H-imidazol-2-yl)benzamide] results in increased expression of EPDR1 mRNA (PMID 27188386)
- [NOG protein co-treated with p-Chloromercuribenzoic Acid co-treated with dorsomorphin co-treated with 4-(5-benzo(1,3)dioxol-5-yl-4-pyridin-2-yl-1H-imidazol-2-yl)benzamide] results in increased expression of EPDR1 mRNA (PMID 27188386)
- [NOG protein co-treated with Phenylmercuric Acetate co-treated with dorsomorphin co-treated with 4-(5-benzo(1,3)dioxol-5-yl-4-pyridin-2-yl-1H-imidazol-2-yl)benzamide] results in increased expression of EPDR1 mRNA (PMID 27188386)
- [NOG protein co-treated with Valproic Acid co-treated with dorsomorphin co-treated with 4-(5-benzo(1,3)dioxol-5-yl-4-pyridin-2-yl-1H-imidazol-2-yl)benzamide] results in increased expression of EPDR1 mRNA (PMID 27188386)
- [NOG protein co-treated with belinostat co-treated with dorsomorphin co-treated with 4-(5-benzo(1,3)dioxol-5-yl-4-pyridin-2-yl-1H-imidazol-2-yl)benzamide] results in increased expression of EPHA1 mRNA (PMID 27188386)
- [NOG protein co-treated with entinostat co-treated with dorsomorphin co-treated with 4-(5-benzo(1,3)dioxol-5-yl-4-pyridin-2-yl-1H-imidazol-2-yl)benzamide] results in increased expression of EPHA1 mRNA (PMID 27188386)
- [NOG protein co-treated with Panobinostat co-treated with dorsomorphin co-treated with 4-(5-benzo(1,3)dioxol-5-yl-4-pyridin-2-yl-1H-imidazol-2-yl)benzamide] results in increased expression of EPHA1 mRNA (PMID 27188386)
- [NOG protein co-treated with Valproic Acid co-treated with dorsomorphin co-treated with 4-(5-benzo(1,3)dioxol-5-yl-4-pyridin-2-yl-1H-imidazol-2-yl)benzamide] results in increased expression of EPHA1 mRNA (PMID 27188386)
- [NOG protein co-treated with mercuric bromide co-treated with dorsomorphin co-treated with 4-(5-benzo(1,3)dioxol-5-yl-4-pyridin-2-yl-1H-imidazol-2-yl)benzamide] results in increased expression of EPHA2 mRNA (PMID 27188386)
- [NOG protein co-treated with methylmercuric chloride co-treated with dorsomorphin co-treated with 4-(5-benzo(1,3)dioxol-5-yl-4-pyridin-2-yl-1H-imidazol-2-yl)benzamide] results in increased expression of EPHA2 mRNA (PMID 27188386)
- [NOG protein co-treated with p-Chloromercuribenzoic Acid co-treated with dorsomorphin co-treated with 4-(5-benzo(1,3)dioxol-5-yl-4-pyridin-2-yl-1H-imidazol-2-yl)benzamide] results in increased expression of EPHA2 mRNA (PMID 27188386)
- [NOG protein co-treated with Phenylmercuric Acetate co-treated with dorsomorphin co-treated with 4-(5-benzo(1,3)dioxol-5-yl-4-pyridin-2-yl-1H-imidazol-2-yl)benzamide] results in increased expression of EPHA2 mRNA (PMID 27188386)
- [NOG protein co-treated with Panobinostat co-treated with dorsomorphin co-treated with 4-(5-benzo(1,3)dioxol-5-yl-4-pyridin-2-yl-1H-imidazol-2-yl)benzamide] results in increased expression of EPHA3 mRNA (PMID 27188386)
- [NOG protein co-treated with Phenylmercuric Acetate co-treated with dorsomorphin co-treated with 4-(5-benzo(1,3)dioxol-5-yl-4-pyridin-2-yl-1H-imidazol-2-yl)benzamide] results in increased expression of EPHA3 mRNA (PMID 27188386)
- [NOG protein co-treated with trichostatin A co-treated with dorsomorphin co-treated with 4-(5-benzo(1,3)dioxol-5-yl-4-pyridin-2-yl-1H-imidazol-2-yl)benzamide] results in decreased expression of EPHA3 mRNA (PMID 27188386)
- [NOG protein co-treated with entinostat co-treated with dorsomorphin co-treated with 4-(5-benzo(1,3)dioxol-5-yl-4-pyridin-2-yl-1H-imidazol-2-yl)benzamide] results in decreased expression of EPHA4 mRNA (PMID 27188386)
- [NOG protein co-treated with Panobinostat co-treated with dorsomorphin co-treated with 4-(5-benzo(1,3)dioxol-5-yl-4-pyridin-2-yl-1H-imidazol-2-yl)benzamide] results in decreased expression of EPHA4 mRNA (PMID 27188386)
- [NOG protein co-treated with Phenylmercuric Acetate co-treated with dorsomorphin co-treated with 4-(5-benzo(1,3)dioxol-5-yl-4-pyridin-2-yl-1H-imidazol-2-yl)benzamide] results in decreased expression of EPHA4 mRNA (PMID 27188386)
- [NOG protein co-treated with trichostatin A co-treated with dorsomorphin co-treated with 4-(5-benzo(1,3)dioxol-5-yl-4-pyridin-2-yl-1H-imidazol-2-yl)benzamide] results in decreased expression of EPHA4 mRNA (PMID 27188386)
- [NOG protein co-treated with Valproic Acid co-treated with dorsomorphin co-treated with 4-(5-benzo(1,3)dioxol-5-yl-4-pyridin-2-yl-1H-imidazol-2-yl)benzamide] results in decreased expression of EPHA4 mRNA (PMID 27188386)
- [NOG protein co-treated with Vorinostat co-treated with dorsomorphin co-treated with 4-(5-benzo(1,3)dioxol-5-yl-4-pyridin-2-yl-1H-imidazol-2-yl)benzamide] results in decreased expression of EPHA4 mRNA (PMID 27188386)
- [NOG protein co-treated with Valproic Acid co-treated with dorsomorphin co-treated with 4-(5-benzo(1,3)dioxol-5-yl-4-pyridin-2-yl-1H-imidazol-2-yl)benzamide] results in increased expression of EPHA6 mRNA (PMID 27188386)
- [NOG protein co-treated with entinostat co-treated with dorsomorphin co-treated with 4-(5-benzo(1,3)dioxol-5-yl-4-pyridin-2-yl-1H-imidazol-2-yl)benzamide] results in increased expression of EPHA7 mRNA (PMID 27188386)
- [NOG protein co-treated with Panobinostat co-treated with dorsomorphin co-treated with 4-(5-benzo(1,3)dioxol-5-yl-4-pyridin-2-yl-1H-imidazol-2-yl)benzamide] results in increased expression of EPHA7 mRNA (PMID 27188386)
- [NOG protein co-treated with trichostatin A co-treated with dorsomorphin co-treated with 4-(5-benzo(1,3)dioxol-5-yl-4-pyridin-2-yl-1H-imidazol-2-yl)benzamide] results in decreased expression of EPHA7 mRNA (PMID 27188386)
- [NOG protein co-treated with Valproic Acid co-treated with dorsomorphin co-treated with 4-(5-benzo(1,3)dioxol-5-yl-4-pyridin-2-yl-1H-imidazol-2-yl)benzamide] results in decreased expression of EPHA7 mRNA (PMID 27188386)
- [NOG protein co-treated with entinostat co-treated with dorsomorphin co-treated with 4-(5-benzo(1,3)dioxol-5-yl-4-pyridin-2-yl-1H-imidazol-2-yl)benzamide] results in increased expression of EPHA8 mRNA (PMID 27188386)
- [NOG protein co-treated with mercuric bromide co-treated with dorsomorphin co-treated with 4-(5-benzo(1,3)dioxol-5-yl-4-pyridin-2-yl-1H-imidazol-2-yl)benzamide] results in decreased expression of EPHB1 mRNA (PMID 27188386)
- [NOG protein co-treated with p-Chloromercuribenzoic Acid co-treated with dorsomorphin co-treated with 4-(5-benzo(1,3)dioxol-5-yl-4-pyridin-2-yl-1H-imidazol-2-yl)benzamide] results in decreased expression of EPHB1 mRNA (PMID 27188386)
- [NOG protein co-treated with Phenylmercuric Acetate co-treated with dorsomorphin co-treated with 4-(5-benzo(1,3)dioxol-5-yl-4-pyridin-2-yl-1H-imidazol-2-yl)benzamide] results in decreased expression of EPHB1 mRNA (PMID 27188386)
- [NOG protein co-treated with Valproic Acid co-treated with dorsomorphin co-treated with 4-(5-benzo(1,3)dioxol-5-yl-4-pyridin-2-yl-1H-imidazol-2-yl)benzamide] results in increased expression of EPHB1 mRNA (PMID 27188386)
- [NOG protein co-treated with belinostat co-treated with dorsomorphin co-treated with 4-(5-benzo(1,3)dioxol-5-yl-4-pyridin-2-yl-1H-imidazol-2-yl)benzamide] results in decreased expression of EPHB2 mRNA (PMID 27188386)
- [NOG protein co-treated with mercuric bromide co-treated with dorsomorphin co-treated with 4-(5-benzo(1,3)dioxol-5-yl-4-pyridin-2-yl-1H-imidazol-2-yl)benzamide] results in decreased expression of EPHB2 mRNA (PMID 27188386)
- [NOG protein co-treated with Panobinostat co-treated with dorsomorphin co-treated with 4-(5-benzo(1,3)dioxol-5-yl-4-pyridin-2-yl-1H-imidazol-2-yl)benzamide] results in decreased expression of EPHB2 mRNA (PMID 27188386)
- [NOG protein co-treated with p-Chloromercuribenzoic Acid co-treated with dorsomorphin co-treated with 4-(5-benzo(1,3)dioxol-5-yl-4-pyridin-2-yl-1H-imidazol-2-yl)benzamide] results in decreased expression of EPHB2 mRNA (PMID 27188386)
- [NOG protein co-treated with Phenylmercuric Acetate co-treated with dorsomorphin co-treated with 4-(5-benzo(1,3)dioxol-5-yl-4-pyridin-2-yl-1H-imidazol-2-yl)benzamide] results in decreased expression of EPHB2 mRNA (PMID 27188386)
- [NOG protein co-treated with trichostatin A co-treated with dorsomorphin co-treated with 4-(5-benzo(1,3)dioxol-5-yl-4-pyridin-2-yl-1H-imidazol-2-yl)benzamide] results in decreased expression of EPHB2 mRNA (PMID 27188386)
- [NOG protein co-treated with Valproic Acid co-treated with dorsomorphin co-treated with 4-(5-benzo(1,3)dioxol-5-yl-4-pyridin-2-yl-1H-imidazol-2-yl)benzamide] results in decreased expression of EPHB2 mRNA (PMID 27188386)
- [NOG protein co-treated with Vorinostat co-treated with dorsomorphin co-treated with 4-(5-benzo(1,3)dioxol-5-yl-4-pyridin-2-yl-1H-imidazol-2-yl)benzamide] results in decreased expression of EPHB2 mRNA (PMID 27188386)
- [NOG protein co-treated with Valproic Acid co-treated with dorsomorphin co-treated with 4-(5-benzo(1,3)dioxol-5-yl-4-pyridin-2-yl-1H-imidazol-2-yl)benzamide] results in increased expression of EPHB3 mRNA (PMID 27188386)
- [LDN 193189 co-treated with 4-(5-benzo(1,3)dioxol-5-yl-4-pyridin-2-yl-1H-imidazol-2-yl)benzamide co-treated with FGF2 protein] results in decreased expression of EPHX1 protein (PMID 37664457)
- [NOG protein co-treated with Phenylmercuric Acetate co-treated with dorsomorphin co-treated with 4-(5-benzo(1,3)dioxol-5-yl-4-pyridin-2-yl-1H-imidazol-2-yl)benzamide] results in increased expression of EPHX1 mRNA (PMID 27188386)
- [NOG protein co-treated with p-Chloromercuribenzoic Acid co-treated with dorsomorphin co-treated with 4-(5-benzo(1,3)dioxol-5-yl-4-pyridin-2-yl-1H-imidazol-2-yl)benzamide] results in decreased expression of EPHX2 mRNA (PMID 27188386)
- [NOG protein co-treated with Phenylmercuric Acetate co-treated with dorsomorphin co-treated with 4-(5-benzo(1,3)dioxol-5-yl-4-pyridin-2-yl-1H-imidazol-2-yl)benzamide] results in decreased expression of EPHX2 mRNA (PMID 27188386)
- [NOG protein co-treated with entinostat co-treated with dorsomorphin co-treated with 4-(5-benzo(1,3)dioxol-5-yl-4-pyridin-2-yl-1H-imidazol-2-yl)benzamide] results in increased expression of EPHX3 mRNA (PMID 27188386)
- [NOG protein co-treated with Phenylmercuric Acetate co-treated with dorsomorphin co-treated with 4-(5-benzo(1,3)dioxol-5-yl-4-pyridin-2-yl-1H-imidazol-2-yl)benzamide] results in decreased expression of EPHX3 mRNA (PMID 27188386)
- [NOG protein co-treated with Valproic Acid co-treated with dorsomorphin co-treated with 4-(5-benzo(1,3)dioxol-5-yl-4-pyridin-2-yl-1H-imidazol-2-yl)benzamide] results in increased expression of EPHX3 mRNA (PMID 27188386)
- [LDN 193189 co-treated with 4-(5-benzo(1,3)dioxol-5-yl-4-pyridin-2-yl-1H-imidazol-2-yl)benzamide co-treated with FGF2 protein] results in decreased expression of EPM2AIP1 protein (PMID 37664457)
- [NOG protein co-treated with Valproic Acid co-treated with dorsomorphin co-treated with 4-(5-benzo(1,3)dioxol-5-yl-4-pyridin-2-yl-1H-imidazol-2-yl)benzamide] results in decreased expression of EPM2AIP1 mRNA (PMID 27188386)
- [NOG protein co-treated with mercuric bromide co-treated with dorsomorphin co-treated with 4-(5-benzo(1,3)dioxol-5-yl-4-pyridin-2-yl-1H-imidazol-2-yl)benzamide] results in increased expression of EPN3 mRNA (PMID 27188386)
- [NOG protein co-treated with Panobinostat co-treated with dorsomorphin co-treated with 4-(5-benzo(1,3)dioxol-5-yl-4-pyridin-2-yl-1H-imidazol-2-yl)benzamide] results in increased expression of EPN3 mRNA (PMID 27188386)
- [NOG protein co-treated with Phenylmercuric Acetate co-treated with dorsomorphin co-treated with 4-(5-benzo(1,3)dioxol-5-yl-4-pyridin-2-yl-1H-imidazol-2-yl)benzamide] results in increased expression of EPN3 mRNA (PMID 27188386)
- [NOG protein co-treated with Valproic Acid co-treated with dorsomorphin co-treated with 4-(5-benzo(1,3)dioxol-5-yl-4-pyridin-2-yl-1H-imidazol-2-yl)benzamide] results in increased expression of EPN3 mRNA (PMID 27188386)
- [NOG protein co-treated with trichostatin A co-treated with dorsomorphin co-treated with 4-(5-benzo(1,3)dioxol-5-yl-4-pyridin-2-yl-1H-imidazol-2-yl)benzamide] results in increased expression of EPOP mRNA (PMID 27188386)
- [NOG protein co-treated with Valproic Acid co-treated with dorsomorphin co-treated with 4-(5-benzo(1,3)dioxol-5-yl-4-pyridin-2-yl-1H-imidazol-2-yl)benzamide] results in increased expression of EPOP mRNA (PMID 27188386)
- [NOG protein co-treated with entinostat co-treated with dorsomorphin co-treated with 4-(5-benzo(1,3)dioxol-5-yl-4-pyridin-2-yl-1H-imidazol-2-yl)benzamide] results in increased expression of EPOR mRNA (PMID 27188386)
- [NOG protein co-treated with Valproic Acid co-treated with dorsomorphin co-treated with 4-(5-benzo(1,3)dioxol-5-yl-4-pyridin-2-yl-1H-imidazol-2-yl)benzamide] results in increased expression of EPOR mRNA (PMID 27188386)
- [LDN 193189 co-treated with 4-(5-benzo(1,3)dioxol-5-yl-4-pyridin-2-yl-1H-imidazol-2-yl)benzamide co-treated with FGF2 protein] results in decreased expression of EPPK1 protein (PMID 37664457)
- [NOG protein co-treated with trichostatin A co-treated with dorsomorphin co-treated with 4-(5-benzo(1,3)dioxol-5-yl-4-pyridin-2-yl-1H-imidazol-2-yl)benzamide] results in increased expression of EPPK1 mRNA (PMID 27188386)
- [LDN 193189 co-treated with 4-(5-benzo(1,3)dioxol-5-yl-4-pyridin-2-yl-1H-imidazol-2-yl)benzamide co-treated with FGF2 protein] results in decreased expression of EPRS1 protein (PMID 37664457)
- [NOG protein co-treated with entinostat co-treated with dorsomorphin co-treated with 4-(5-benzo(1,3)dioxol-5-yl-4-pyridin-2-yl-1H-imidazol-2-yl)benzamide] results in increased expression of EPS8L2 mRNA (PMID 27188386)
- [NOG protein co-treated with mercuric bromide co-treated with dorsomorphin co-treated with 4-(5-benzo(1,3)dioxol-5-yl-4-pyridin-2-yl-1H-imidazol-2-yl)benzamide] results in increased expression of EPS8L2 mRNA (PMID 27188386)
- [NOG protein co-treated with Panobinostat co-treated with dorsomorphin co-treated with 4-(5-benzo(1,3)dioxol-5-yl-4-pyridin-2-yl-1H-imidazol-2-yl)benzamide] results in increased expression of EPS8L2 mRNA (PMID 27188386)
- [NOG protein co-treated with Phenylmercuric Acetate co-treated with dorsomorphin co-treated with 4-(5-benzo(1,3)dioxol-5-yl-4-pyridin-2-yl-1H-imidazol-2-yl)benzamide] results in increased expression of EPS8L2 mRNA (PMID 27188386)
- [NOG protein co-treated with Valproic Acid co-treated with dorsomorphin co-treated with 4-(5-benzo(1,3)dioxol-5-yl-4-pyridin-2-yl-1H-imidazol-2-yl)benzamide] results in increased expression of EPS8L2 mRNA (PMID 27188386)
- [NOG protein co-treated with mercuric bromide co-treated with dorsomorphin co-treated with 4-(5-benzo(1,3)dioxol-5-yl-4-pyridin-2-yl-1H-imidazol-2-yl)benzamide] results in increased expression of EPSTI1 mRNA (PMID 27188386)
- [NOG protein co-treated with Panobinostat co-treated with dorsomorphin co-treated with 4-(5-benzo(1,3)dioxol-5-yl-4-pyridin-2-yl-1H-imidazol-2-yl)benzamide] results in increased expression of EPSTI1 mRNA (PMID 27188386)
- [NOG protein co-treated with Phenylmercuric Acetate co-treated with dorsomorphin co-treated with 4-(5-benzo(1,3)dioxol-5-yl-4-pyridin-2-yl-1H-imidazol-2-yl)benzamide] results in increased expression of EPSTI1 mRNA (PMID 27188386)
- [NOG protein co-treated with trichostatin A co-treated with dorsomorphin co-treated with 4-(5-benzo(1,3)dioxol-5-yl-4-pyridin-2-yl-1H-imidazol-2-yl)benzamide] results in increased expression of EPSTI1 mRNA (PMID 27188386)
- [NOG protein co-treated with Valproic Acid co-treated with dorsomorphin co-treated with 4-(5-benzo(1,3)dioxol-5-yl-4-pyridin-2-yl-1H-imidazol-2-yl)benzamide] results in increased expression of EPSTI1 mRNA (PMID 27188386)
- [NOG protein co-treated with entinostat co-treated with dorsomorphin co-treated with 4-(5-benzo(1,3)dioxol-5-yl-4-pyridin-2-yl-1H-imidazol-2-yl)benzamide] results in decreased expression of ERAP1 mRNA (PMID 27188386)
- [NOG protein co-treated with mercuric bromide co-treated with dorsomorphin co-treated with 4-(5-benzo(1,3)dioxol-5-yl-4-pyridin-2-yl-1H-imidazol-2-yl)benzamide] results in decreased expression of ERAP1 mRNA (PMID 27188386)
- [NOG protein co-treated with Panobinostat co-treated with dorsomorphin co-treated with 4-(5-benzo(1,3)dioxol-5-yl-4-pyridin-2-yl-1H-imidazol-2-yl)benzamide] results in decreased expression of ERAP1 mRNA (PMID 27188386)
- [NOG protein co-treated with p-Chloromercuribenzoic Acid co-treated with dorsomorphin co-treated with 4-(5-benzo(1,3)dioxol-5-yl-4-pyridin-2-yl-1H-imidazol-2-yl)benzamide] results in decreased expression of ERAP1 mRNA (PMID 27188386)
- [NOG protein co-treated with Phenylmercuric Acetate co-treated with dorsomorphin co-treated with 4-(5-benzo(1,3)dioxol-5-yl-4-pyridin-2-yl-1H-imidazol-2-yl)benzamide] results in decreased expression of ERAP1 mRNA (PMID 27188386)
- [NOG protein co-treated with trichostatin A co-treated with dorsomorphin co-treated with 4-(5-benzo(1,3)dioxol-5-yl-4-pyridin-2-yl-1H-imidazol-2-yl)benzamide] results in decreased expression of ERAP1 mRNA (PMID 27188386)
- [NOG protein co-treated with Valproic Acid co-treated with dorsomorphin co-treated with 4-(5-benzo(1,3)dioxol-5-yl-4-pyridin-2-yl-1H-imidazol-2-yl)benzamide] affects the expression of ERAP1 mRNA (PMID 27188386)
